Transport, endoplasmic reticular: reactions of human microbiome metabolites

Source: MiMeDB, the Microbial Metabolites Database

Reactions (main precursor => main product)
7-Dehydrocholesterol => 7-Dehydrocholesterol; type: cholesterol precursor intracellular transport; found in 1 microbe; source VMH
Acetaldehyde => Acetaldehyde; type: acetaldehyde reversible transport, endoplasmatic reticulum; found in 1 microbe; source VMH
Acetyl-CoA => Acetyl-CoA; enzyme: solute carrier family 33 (acetyl-CoA transporter), member 1; type: acetyl coenzyme a transport; source VMH